Ozone
Cavia, Comparative Toxicogenomics Database, MeSH D010126

Ozone results in increased expression of protein:
- CALCA, TAC1 (PMID 16777450)

Ozone results in increased expression of mRNA:
- TACR1 (PMID 16777450)
